Hyp(4-b1)Ara(2-b1)Ara(2-b1)Ara (cpd30118) in ModelSEED biochemistry

Formed in:
- UDP-L-arabinose + Hyp(4-b1)Ara(2-b1)Ara <=> UDP + Hyp(4-b1)Ara(2-b1)Ara(2-b1)Ara (rxn35337)
Consumed in:
- UDP-galactose + Hyp(4-b1)Ara(2-b1)Ara(2-b1)Ara <=> UDP + Hyp(4-b1)Ara(2-b1)Ara(2-b1)Ara(2-a1)Gal (rxn35325)
- UDP-galactose + Hyp(4-b1)Ara(2-b1)Ara(2-b1)Ara <=> UDP + Hyp(4-b1)Ara(2-b1)Ara[(2-b1)Ara](3-a1)Gal (rxn35331)